Pathway: prephenate biosynthesis
Organism: Stutzerimonas stutzeri (Pseudomonas stutzeri)

Class: Metabolic intermediate biosynthesis

Sub-pathway: prephenate from chorismate
Step 1 of 1: Bifunctional chorismate mutase/prephenate dehydratase, gene pheA, UniProt P27603, EC 5.4.99.5, 4.2.1.51
  chorismate = prephenate [RHEA:13897] PMID:1919506
  prephenate + H(+) = 3-phenylpyruvate + CO2 + H2O [RHEA:21648] PMID:1919506
  Location: Cytoplasm
  Function: Catalyzes the Claisen rearrangement of chorismate to prephenate and the decarboxylation/dehydration of prephenate to phenylpyruvate.
  Evidence for the pathway: curator inference
